HexR regulon
Shewanella sediminis HAW-EB3, RegPrecise 3

Biological process: Central carbohydrate metabolism
Effector: 2-keto-3-deoxy-6-phosphogluconate
Regulator family: RpiR
Regulator locus tag: Ssed_2069
Regulog: HexR - Shewanellaceae
Regulator type: Transcription factor
Regulation mode: repressor (activator)
Size: 31 genes in 17 operons
Method: comparative genomics reconstruction; positions are relative to the first gene's start codon

Regulated operons:
Operon aceB-aceA
  Site: TCGTAATTAAAAAACAT at -337 (score 4.2)
  aceB (Ssed_1414): Malate synthase (EC 2.3.3.9)
  aceA (Ssed_1415): Isocitrate lyase (EC 4.1.3.1)
Operon adhB
  Site: TGGTCATAAATTTACAG at -163 (score 4.1)
  adhB (Ssed_1258): alcohol dehydrogenase II
Operon nupC2
  Site: CTGTAATTTAACAACAT at -315 (score 4.8)
  nupC2 (Ssed_1487): putative nucleoside transporter, NupC family
Operon pykA
  Site: TTGTAATTTTCCTACAA at -76 (score 5.1)
  pykA (Ssed_2068): Pyruvate kinase (EC 2.7.1.40)
Operon nqrA-nqrB-nqrC-nqrD-nqrE-nqrF
  Sites: TTGTTATAAAACTACAT at -178 (score 5); ATGTTACTAAGTTACAA at -106 (score 4.6)
  nqrA (Ssed_3582): NADH:ubiquinone oxidoreductase, Na translocating, alpha subunit
  nqrB (Ssed_3581): NADH:ubiquinone oxidoreductase, Na translocating, hydrophobic membrane protein NqrB
  nqrC (Ssed_3580): NADH:ubiquinone oxidoreductase, Na translocating, gamma subunit
  nqrD (Ssed_3579): NADH:ubiquinone oxidoreductase, Na translocating, hydrophobic membrane protein NqrD
  nqrE (Ssed_3578): NADH:ubiquinone oxidoreductase, Na translocating, hydrophobic membrane protein NqrE
  nqrF (Ssed_3577): NADH:ubiquinone oxidoreductase, Na translocating, beta subunit
Operon deoA-deoB-deoD
  Site: TTGTAATTAAATTACGT at -85 (score 5.2)
  deoA (Ssed_3377): Thymidine phosphorylase (EC 2.4.2.4)
  deoB (Ssed_3376): Phosphopentomutase (EC 5.4.2.7)
  deoD (Ssed_3375): Purine nucleoside phosphorylase (EC 2.4.2.1)
Operon adhE
  Site: TCGTTATTTTATTACAT at -137 (score 4.8)
  adhE (Ssed_2349): Alcohol dehydrogenase (EC 1.1.1.1)
Operon tal-pgi
  Site: CTGTAATTTTTTTTCAT at -105 (score 4.6)
  tal (Ssed_1185): transaldolase
  pgi (Ssed_1184): Glucose-6-phosphate isomerase (EC 5.3.1.9)
Operon gcvT-gcvH-gcvP
  Site: ATGTAAAAAAACTACAT at -237 (score 4.9)
  gcvT (Ssed_3675): Aminomethyltransferase (glycine cleavage system T protein) (EC 2.1.2.10)
  gcvH (Ssed_3674): Glycine cleavage system H protein
  gcvP (Ssed_3673): Glycine dehydrogenase [decarboxylating] (glycine cleavage system P protein) (EC 1.4.4.2)
Operon hexR
  Sites: TTGTAATATAACAACAG at -248 (score 5); TCGTGATTAAATTACTA at -150 (score 4.3)
  hexR (Ssed_2069): Central carbohydrate metabolism transcription regulator HexR, RpiR family
Operon phk
  Site: TTGTAATAAAATTACAA at -75 (score 5.8)
  phk (Ssed_1186): Xylulose-5-phosphate phosphoketolase (EC 4.1.2.9)
Operon ppsA
  Site: TAGTAATAAAATTACAA at -114 (score 5.5)
  ppsA (Ssed_1871): Phosphoenolpyruvate synthase (EC 2.7.9.2)
Operon SO1118
  Sites: GTGTTGTAAAATTACAG at -254 (score 4.6); TTGTAATAAAATTACAT at -202 (score 5.6); GAGTAATTTTATTACAA at -37 (score 5.1)
  SO1118 (Ssed_3418): hypothetical protein
Operon zwf-pgl-edd-eda
  Sites: TAGTAATTTAATCACGA at -176 (score 4.3); CTGTTGTTATATTACAA at -78 (score 5)
  zwf (Ssed_2070): Glucose-6-phosphate 1-dehydrogenase (EC 1.1.1.49)
  pgl (Ssed_2071): 6-phosphogluconolactonase (EC 3.1.1.31), eukaryotic type
  edd (Ssed_2072): Phosphogluconate dehydratase (EC 4.2.1.12)
  eda (Ssed_2073): 2-dehydro-3-deoxyphosphogluconate aldolase (EC 4.1.2.14)
Operon SO1118
  Sites: TTGTAATAAAATTACAT at -202 (score 5.6); GAGTAATTTTATTACAA at -38 (score 5.1)
  SO1118 (Ssed_3419): hypothetical protein
Operon gapA2
  Site: TGGTAATTTTACTACCA at -51 (score 4.6)
  gapA2 (Ssed_2228): glyceraldehyde-3-phosphate dehydrogenase, type I
Operon gapB
  Site: TGCTAATAAAATTACAA at -182 (score 4.9)
  gapB (Ssed_2226): NADPH-dependent glyceraldehyde-3-phosphate dehydrogenase (EC 1.2.1.13)
